Organism: Neisseria gonorrhoeae

Sub-pathway: (S)-dihydroorotate from bicarbonate
Step 1 of 3: Carbamoyl phosphate synthase small chain, gene carA, UniProt Q50983, EC 6.3.5.5
  hydrogencarbonate + L-glutamine + 2 ATP + H2O = carbamoyl phosphate + L-glutamate + 2 ADP + phosphate + 2 H(+) [RHEA:18633]
  L-glutamine + H2O = L-glutamate + NH4(+) [RHEA:15889]
  Function: Small subunit of the glutamine-dependent carbamoyl phosphate synthetase (CPSase). CPSase catalyzes the formation of carbamoyl phosphate from the ammonia moiety of glutamine, carbonate, and phosphate donated by ATP, constituting the first step of 2 biosynthetic pathways, one leading to arginine and/or urea and the other to pyrimidine nucleotides. The small subunit (glutamine amidotransferase) binds and cleaves glutamine to supply the large subunit with the substrate ammonia.
  Evidence for the pathway: by sequence model
Step 1 of 3: Carbamoyl phosphate synthase large chain, gene carB, UniProt Q59599, EC 6.3.4.16, 6.3.5.5
  hydrogencarbonate + L-glutamine + 2 ATP + H2O = carbamoyl phosphate + L-glutamate + 2 ADP + phosphate + 2 H(+) [RHEA:18633]
  hydrogencarbonate + NH4(+) + 2 ATP = carbamoyl phosphate + 2 ADP + phosphate + 2 H(+) [RHEA:18029]
  Cofactors: Mg(2+), Mn(2+)
  Function: Large subunit of the glutamine-dependent carbamoyl phosphate synthetase (CPSase). CPSase catalyzes the formation of carbamoyl phosphate from the ammonia moiety of glutamine, carbonate, and phosphate donated by ATP, constituting the first step of 2 biosynthetic pathways, one leading to arginine and/or urea and the other to pyrimidine nucleotides. The large subunit (synthetase) binds the substrates ammonia (free or transferred from glutamine from the small subunit), hydrogencarbonate and ATP and carries out an ATP-coupled ligase reaction, activating hydrogencarbonate by forming carboxy phosphate which reacts with ammonia to form carbamoyl phosphate.
  Evidence for the pathway: by sequence model

Pathway: UMP biosynthesis via de novo pathway (pyrimidine metabolism) in Neisseria gonorrhoeae.
